EC 1.1.1.1: alcohol dehydrogenase (BRENDA) (part 4 of 39)

Natural substrates and products (continued):
- ethanol + NAD+ <=> acetaldehyde + NADH + H+; Ogataea angusta, Oenococcus oeni, Bombyx mori, Glycine max, Glycine max Enrei, Citrobacter sp. S-77, Synechocystis sp. PCC 6803, Synechocystis sp. PCC 6803 Kazusa, Arabidopsis thaliana [Suwannarangsee 2012, Elleuche 2013, Wang 2011, Komatsu 2011, Tsuji 2016b, Haghighi 2020, Dumont 2018]
- isobutyramide + NAD+ <=> ?; Homo sapiens [Chou 2002]
- methylglyoxal + NADH + H+ <=> acetol + NAD+; Candida albicans [Kwak 2014]
- octanol + NAD+ -> octanal + NADH; Mus musculus [Staab 2008]
- phenylethanol + NAD+ <=> phenylacetaldehyde + NADH + H+; Synechocystis sp. PCC 6803, Synechocystis sp. PCC 6803 Kazusa [Haghighi 2020]
- sinapaldehyde + NADH + H+ <=> sinalcohol + NAD+ (preferred substrates); Synechocystis sp. PCC 6803, Synechocystis sp. PCC 6803 Kazusa [Haghighi 2020]
- sinapaldehyde + NADH <=> sinapyl alcohol + NAD+ (preferred substrates); Synechocystis sp. PCC 6803 [Haghighi 2020]

Substrates and products:
- 1-octanal is no substrate for isozyme ADH1C; Homo sapiens [Kollock 2008]
- 1-octanal is no substrate for isozyme ADH2; Homo sapiens [Kollock 2008]
- 1-octanal is no substrate for isozyme ADH4; Homo sapiens [Kollock 2008]
- ADH exhibits a clear preference for primary alcohols and corresponding aldehydes for aliphatic substrates, in the oxidative direction activity steeply increases with chain length until 1-propanol and then decreases slightly again with growing chain length, alpha,beta-unsaturated ketones like 3-penten-2-one and cyclohexenone are not converted by ADH, almost no conversion of methanol (0.2%) and (+)-carvone (0.4%) is detected; Thermus sp., Thermus sp. ATN1 [Hoellrigl 2008]
- ADH1 preferrs primary alcohols containing C3-C8 carbons to secondary alcohols such as 2-propanol and 2-butanol. ADH1 possesses specific carboxylate ester-forming activity; Neurospora crassa, Neurospora crassa DSM 1257 [Park 2007]
- ADHE catalyzes the reversible NADH-mediated interconversions of acetyl-CoA, acetaldehyde, and ethanol but seemed to be poised toward the production of ethanol from acetaldehyde; Chlamydomonas reinhardtii, Chlamydomonas reinhardtii CC-124 [Van Lis 2017]
- Candida albicans ADH1 is a bifunctional enzyme that catalyzes methylglyoxal oxidation and reduction, cf. EC 1.2.1.23; Candida albicans [Kwak 2014]
- Cm-ADH2 cannot reduce branched aldehydes; Cucumis melo [Manriquez 2006]
- a quasi-vibrational process is detected with the use of HEPES buffer in the presence of alcohol: NADH is rapidly oxidized to NAD+ by ubiquinone and NAD+ is then slowly reduced to NADH by the alcohol. The NADH:ubiquinone-and alcohol:NAD+-reductase reactions are partially separated in time caused by considerable differences in the values of binding constants of NADH and NAD+ molecules; Saccharomyces cerevisiae, Saccharomyces cerevisiae ATCC 204508 [Kamenskikh 2018]
- acycloNAD+ i.e. NAD+-analogue, where the nicotinamide ribosyl moiety has been replaced by the nicotinamide (2-hydroxyethoxy)methyl moiety. There is no detectable reduction of acycloNAD+ by secondary alcohols although these alcohols serve as competitive inhibitors. AcycloNAD+ converts horse liver ADH from a broad spectrum alcohol dehydrogenase, capable of utilizing either primary or secondary alcohols, into an exclusively primary alcohol dehydrogenase; Equus caballus [Malver 2014]
- alcohol dehydrogenase catalyzes a reversible reaction of converting the aldehydes into alcohol; Synechocystis sp. PCC 6803, Synechocystis sp. PCC 6803 Kazusa [Haghighi 2020]
- almost no activity with D-arabinonate, D-lyxonate, D-galactonate, glycerol, meso-erythritol, D-ribitol, D-arabitol, D-xylitol, and D-mannitol. No activity with propanal, butanal, hexanal, and 4-oxobutanoic acid; Sphingomonas sp. A1 [Beer 2018]
- bifunctional enzyme consisting of an N-terminal acetaldehyde dehydrogenase (ALDH) and a C-terminal alcohol dehydrogenase (ADH). The specificity constant (kcat/Km) is 47fold higher for acetaldehyde reductase than that for ethanol dehydrogenase; Citrobacter sp. [Tsuji 2016a]
- broad substrate specificity; Geobacillus stearothermophilus [Shim 2003]
- broad substrate specificity with a preference for the reduction of ketones and the oxidation of secondary alcohols; Pyrococcus furiosus [Machielsen 2006]
- development of biotransformation process for asymmetric reduction with anti-Prelog NADH-dependent alcohol dehydrogenases. Product identification using gas chromatography; Gluconacetobacter diazotrophicus, Komagataeibacter medellinensis, Aminobacter aminovorans, Acetobacter senegalensis, Komagataeibacter xylinus, Komagataeibacter medellinensis NBRC 3288 [Shah 2018]
- effects of pressure on deuterium isotope effects of yeast alcohol dehydrogenase using alternative substrates; Saccharomyces cerevisiae [Park 2005]
- enzyme displays a preference for the reduction of alicyclic, bicyclic and aromatic ketones and alpha-keto esters, but is poorly active on aliphatic, cyclic and aromatic alcohols, and shows no activity on aldehydes; Sulfolobus acidocaldarius, Sulfolobus acidocaldarius DSM 639 [Pennacchio 2010a]
- enzyme is an alcohol dehydrogenase with additional activity for all-trans-retinol, reaction of EC 1.1.1.184; Kangiella koreensis [Hong 2015]
- enzyme reduces aldehydes to (R)-alcohols with more than 99.8% enantiomeric excess; Thermococcus kodakarensis [Wu 2013]
- enzyme selectively reduces the C=O bond of allylic aldehydes/ketones to the corresponding alpha,beta-unsaturated alcohols and also has the capacity of stereoselectively reducing aromatic ketones to (S)-enantioselective alcohols. The enzyme preferentially catalyzes oxidation of allylic/benzyl aldehydes; Yokenella sp. [Ying 2014]
- enzyme shows activity as a reductase specific for (S)-acetoin, EC 1.1.1.76, and both diacetyl reductase (EC 1.1.1.304) and NAD+-dependent alcohol dehydrogenase (EC 1.1.1.1) activities; Mycobacterium sp. [Takeda 2014]
- enzyme shows high substrate specificity towards primary aliphatic alcohols, no activity with 2-butanol, tert-butanol, isoamyl alcohol, isobutyl alcohol, 1,6-hexadiol, and mono-, di-, and triethanolamine; Thermomicrobium roseum [Yoon 2002]
- ethanol dehydrogenase activity of Thermoanaerobium brockii is both NAD and NADP linked, reversible, and not inhibited by low levels of reaction products; Thermoanaerobacter brockii [Lamed 1980]
- horse liver alcohol dehydrogenase together with the NADH oxidase from Streptococcus mutans are applied for the oxidative lactamization of various amino alcohols, direct synthesis of lactams (5-, 6-, and 7-membered) starting from amino-alcohols in a bienzymatic cascade. Poor activity with aromatic amino alcohols (2-(2-aminoethyl)phenyl)-methanol and (2-(aminomethyl)phenyl) methanol; Equus caballus [Huang 2018]
- methanol, formaldehyde, and acetone are no substrates for HpADH3; Ogataea angusta, Ogataea angusta DL-1 [Suwannarangsee 2012]
- mutation at the substrate-binding site, or at a dimer interface, alters kinetic properties and protein oligomeric structure, active site flexibility is correlated with subunit interactions 20 A away; Geobacillus stearothermophilus, Moraxella sp., Moraxella sp. TAE123 [Nagel 2013]
- no activity detected with: N-benzyl-2-pyrrolidinone, 2-pyrrolidinone, 3-hexanone, 4-hydroxy-2-butanone, (R)-N-benzyl-3-pyrrolidinol, ethanol, 1,3-propanediol, 1-butanol, 1,4-butanediol, 1,2,3-butanetriol, 1,2,4-butanetriol, acetol, 2-phenyl-1-propanol, 3-phenyl-1-propanol, benzyl alcohol and glycerol. No activity with NADP+ or NADPH; Magnusiomyces capitatus [Yamada-Onodera 2007]
- no activity is detected using 1 mM NADP+; Euglena gracilis, Euglena gracilis Z [Palma-Gutierrez 2008]
- no activity towards methanol; Parageobacillus thermoglucosidasius, Parageobacillus thermoglucosidasius M10EXG [Jeon 2008]
- no activity towards methanol, ethanol, 1-propanol, triethylene glycol, polyethylene glycol 400, polyethylene glycol 1000, D-sorbitol, D-sorbose, formaldehyde, acetaldehyde, propionaldehyde, butyraldehyde, and valeraldehyde; Pseudomonas putida, Pseudomonas putida S-5 [Tasaki 2006]
- no activity with isopropanol, 2,3-butanediol, isobutanol, isoamyl alcohol, cyclohexanol, acetone, cyclohexanone, acetophenone and alpha-tetralone; Bacillus subtilis, Bacillus subtilis R5 [Ashraf 2017b]
- no activity with methanol; Flavobacterium frigidimaris, Flavobacterium frigidimaris KUC-1 [Kazuoka 2007]
- no activity with methanol, 1-butanol, glycerol or 2-propanol; Oenococcus oeni, Oenococcus oeni DSM 20252 [Elleuche 2013]
- no activity with methanol, 2-propanol, and isoamyl alcohol; Crocus sativus [Hadizadeh 2004]
- preference for reduction of aromatic ketones and alpha-keto esters, and poor activity on aromatic alcohols and aldehydes; Thermus thermophilus, Thermus thermophilus HB27 / ATCC BAA-163 / DSM 7039 [Pennacchio 2008]
- substrate specificities and enantioselectivities of wild-type and mutant enzymes, overview. Molecular dynamics of wild-type ADH-A (PDB ID 3jv7) and the A2 variant (PDB ID 5o8q) in complex with alcohols (R)- and (S)-4-phenyl-2-butanol; Rhodococcus ruber, Rhodococcus ruber DSM 44541 [Enugala 2020]
- substrate specificity and enantiospecificity, overview. The (R)-specific alcohol dehydrogenase requires NADH and reduces various kinds of carbonyl compounds, including ketones and aldehydes. AFPDH reduces acetylpyridine derivatives, beta-keto esters, and some ketones compounds with high enantiospecificity, overview. No activity with 2-chlorobenzaldehyde and 2-tetralone, poor activity with 1-tetralone, pyruvate, 2-oxobutyrate, oxalacetate, cyclopentanone, cyclohexanone, cycloheptanone, and dipropylketone. No activity with 1,2-propanediol, 3-chloro-1,2-propanediol, 3-bromo-1,2-propanediol, glycerol, 1-pentanol, poor activity with 1-butanol, 1-propanol, ethanol, and methanol; [Candida] maris, [Candida] maris IFO10003 [Kawano 2011]
- substrate specificity and stereospecificity, substrate binding pocket structure of the 3 isozymes, involving Met294, Trp57, and Trp93; Saccharomyces cerevisiae [Leskovac 2002]
- substrate specificity of the 2 isozmyes with various substrates, overview, isozymes are highly specific for the (R)-stereoisomers and enantioselctive for the R(-)isomers; Acetobacter pasteurianus, Acetobacter pasteurianus SKU1108 [Chinnawirotpisan 2003]
- the NAD+-dependent HvADH1 shows a preference for short-chain alcohols, no activity with methanol; Haloferax volcanii, Haloferax volcanii DSM 3757 [Timpson 2012]
- the NADH-dependent alcohol dehydrogenases from Acetobacter aceti with anti-Prelog stereoselectivity exhibits high specific activity on beta-ketoesters, such as methyl or ethyl 3-oxobutanoate, with maximum specific activity (66 U/mg) on ethyl 4-chloro-3-oxobutanoate. Development of biotransformation process for asymmetric reduction with anti-Prelog NADH-dependent alcohol dehydrogenases. Product identification using gas chromatography; Acetobacter aceti [Shah 2018]
- the enzyme acts as aldehyde reductase with catalytic functions for reduction of at least six aldehydes, including two furan aldehydes (furfural and 5-hydroxymethylfurfural), three aliphatic aldehydes (acetaldehyde, glycolaldehyde, and 3-methylbutanal), and an aromatic aldehyde (benzaldehyde) with NADH or NADPH as the cofactor. Particularly, Ymr152wp displays the highest specific activity (190.86 U/mg), and the best catalytic rate constant (Kcat), catalytic efficiency (Kcat/Km), and affinity (Km) when acetaldehyde is used as the substrate with NADH as the cofactor. Although Ymr152wp is grouped into the QOR family, no quinone reductase activity was observed using typical quinones as the substrates. No activity with formaldehyde, propionaldehyde, butyraldehyde, glutaraldehyde, 1,2-naphthoquinone, 9,10-phenanthrenequinone, p-benzoquinone, acetone, and acetylacetone. Substrate specificity, overview; Saccharomyces cerevisiae [Ouyang 2021]
- the enzyme additionally catalyzes selective reduction of 3-quinuclidinone to (R)-3-quinuclidinol, with 84% ee and 62% conversion after 22 h; Parvibaculum lavamentivorans [Spickermann 2014]
- the enzyme catalyzes NAD(H)-dependent oxidation of various alcohols and reduction of aldehydes, with a marked preference for substrates with functional group at the terminal carbon atom; Pyrobaculum calidifontis, Pyrobaculum calidifontis JCM 11548 [Ashraf 2017a]
- the enzyme catalyzes the reduction of acetophenone derivatives to the corresponding (S)-chiral alcohols in an enantiomerically pure form. The substituents on the benzene ring of the aryl ketones exert some effect on the enzyme activity, although the influence is not dramatic. The enantioselectivity of the reduction is not affected by the substituents and pattern of the substitution. The alpha-chlorinated acetophenone shows a much higher activity than the unsubstituted one (more than 10 times); Pyrococcus furiosus [Zhu 2006]
- the enzyme displays a preference for the reduction of alicyclic, bicyclic and aromatic ketones and alpha-ketoesters, but is poorly active on aliphatic, cyclic and aromatic alcohols, showing no activity on aldehydes; Sulfolobus acidocaldarius, Sulfolobus acidocaldarius DSM 639 [Pennacchio 2013a]
- the enzyme does not act on short-chain normal alkyl alcohols, including methanol and ethanol; Leifsonia sp., Leifsonia sp. S749 [Inoue 2005]
- the enzyme exhibits broad substrate specificity towards aliphatic ketones, cycloalkanones, aromatic ketones, and ketoesters; Carboxydothermus hydrogenoformans, Carboxydothermus hydrogenoformans Z-2901 / DSM 6008 [Zhou 2013]
- the enzyme shows broad substrate specificity and prefers aliphatic alcohols and ketones. There are no large differences in the reactivities between primary and secondary alcohols. The enzyme produces (S)-alcohols from the corresponding ketones. The values of the enantiomeric excess increase with the increase of chain length except for the reduction of 2-hexanone. The highest enantioselectivity is shown with the reduction of 2-nonanone; Aeropyrum pernix, Aeropyrum pernix ATCC 700893 / DSM 11879 / JCM 9820 / NBRC 100138 / K1 [Hirakawa 2004]
- the enzyme shows no activity on aliphatic linear and branched alcohols, except for a poor activity on 2-propyn-1-ol, 3-methyl-1-butanol and 2-pentanol; however, it shows a discrete activity on aliphatic cyclic and bicyclic alcohols. Benzyl alcohol and 4-bromobenzyl alcohol are not found to be substrates. The S and R enantiomers of a-(trifluoromethyl)benzyl alcohol and methyl and ethyl mandelates show no apparent activity with SaADH. The enzyme shows poor activity on (+/-)-1-phenyl-1-propanol, 1-(1-naphthyl)ethanol and the two enantiomers of 1-(2-naphthyl)ethanol. The enzyme is not active on aliphatic and aromatic aldehydes, and on aliphatic linear, branched and cyclic ketones except for 3-methylcyclohexanone. Catalytic inactivity is observed with acetophenone and (S)-a-(trifluoromethyl)benzyl; Sulfolobus acidocaldarius, Sulfolobus acidocaldarius DSM 639 [Pennacchio 2010a]
- the enzyme transfers the pro-S hydrogen of [4R-(2)H]NADH and exhibits Prelog specificity; Thermus thermophilus, Thermus thermophilus BH27 [Pennacchio 2010b]
- the enzyme undergoes a substantial conformational change in the apo-holo transition, accompanied by loop movements at the domain interface; Saccharolobus solfataricus [Esposito 2003a]
- when NADH is replaced with NADPH, the reaction rate is reduced by 0.6%; Devosia riboflavina, Devosia riboflavina KNK10702 [Kizaki 2008]
- (-)-carvone + NADH + H+ -> ? + NAD+ (1% activity compared to cyclohexanone); Thermus sp. [Hoellrigl 2008]
- (1S,3S)-3-methylcyclohexanol + NAD+ <=> (rac)-3-methylcyclohexanone + NADH + H+ (125% activity compared to cyclohexanol; product: 163% activity compared to cyclohexanone); Thermus sp. [Hoellrigl 2008]
- (2E)-2-methylpent-2-enal + NADPH + H+ -> (2E)-2-methylpent-2-en-1-ol + NADP+ (41.5% of the activity with (2E)-but-2-enal, yield 95% after 12 h); Yokenella sp. [Ying 2014]
- (2E)-3,7-dimethylocta-2,6-dienal + NADPH + H+ -> (2E)-3,7-dimethylocta-2,6-dien-1-ol + NADP+ (37.4% of the activity with (2E)-but-2-enal, yield 87% after 12 h); Yokenella sp. [Ying 2014]
- (2E)-4-hydroxynon-2-enal + NADH + H+ <=> (2E)-non-2-ene-1,4-diol + NAD+ (substrate of isozyme ADH4); Homo sapiens [Jelski 2008c]
- (2E)-but-2-en-1-ol + NADP+ <=> (2E)-but-2-enal + NADPH + H+; Yokenella sp. [Ying 2014]
- (2E)-but-2-enal + NADPH + H+ <=> (2E)-but-2-en-1-ol + NADP+ (yield 96% after 12 h); Yokenella sp. [Ying 2014]
- (2E)-dec-2-enal + NADPH + H+ -> (2E)-dec-2-en-1-ol + NADP+ (16.7% of the activity with (2E)-but-2-enal, yield 91% after 12 h); Yokenella sp. [Ying 2014]
- (2E)-hex-2-enal + NADPH + H+ -> (2E)-hex-2-en-1-ol + NADP+ (41.7% of the activity with (2E)-but-2-enal, yield 98% after 12 h); Yokenella sp. [Ying 2014]
- (2E)-oct-2-enal + NADPH + H+ -> (2E)-oct-2-en-1-ol + NADP+ (30.2% of the activity with (2E)-but-2-enal, yield 69% after 12 h; product: plus 27% oct-2-enyl ester); Yokenella sp. [Ying 2014]
- (6S)-5,6-dihydro-6-methyl-4H-thieno[2,3b]thiopyran-4-one-7,7-dioxide + NADH + H+ -> (4S,6S)-5,6-dihydro-4-hydroxy-6-methyl-4H-thieno[2,3b]thiopyran-7,7-dioxide + NAD+; Neurospora crassa [Blacklock 1993]
- (E)-hex-2-en-1-ol + NAD+ -> (E)-hex-2-en-1-one + NADH; Mus musculus [Algar 1983]
- (E)-hex-2-en-1-ol + NAD+ -> (E)-hex-2-en-1-one + NADH (43.2% of the activity with ethanol); Camellia sinensis [Hatanaka 1972]
- (R)-1-indanol + NAD+ -> ? (62% of activity compared to (S)-1-indanol); Sulfolobus acidocaldarius [Pennacchio 2010a]
- (R)-1-indanol + NAD+ <=> 1-indanone + NADH + H+; Sulfolobus acidocaldarius [Pennacchio 2010a]
- (R)-1-phenyl-1-butanol + NAD+ <=> 1-phenylbutan-1-one + NADH + H+ (no substrate of mutant B1); Rhodococcus ruber, Rhodococcus ruber DSM 44541 [Enugala 2020]
- (R)-1-phenyl-1-propanol + NAD+ <=> 1-phenyl-1-propanone + NADH + H+; Rhodococcus ruber [Enugala 2020]
- (R)-1-phenyl-2-butanol + NAD+ <=> 1-phenylbutan-2-one + NADH + H+; Rhodococcus ruber [Enugala 2020]
- (R)-1-phenylethanol + NAD+ <=> acetophenone + NADH + H+; Rhodococcus ruber, Rhodococcus ruber DSM 44541 [Enugala 2020]
- (R)-2-butanol + NAD+ -> 2-butanone + NADH + H+; Saccharomyces cerevisiae, Saccharomyces pastorianus, Saccharomyces pastorianus Y379-50 [Pal 2009]
- (R)-2-butanol + NAD+ -> 2-butanone + NADH + H+ (55% of activity with N-benzyl-3-pyrrolidinol); Devosia riboflavina, Devosia riboflavina KNK10702 [Kizaki 2008]
- (R)-2-butanol + NAD+ <=> 2-butanone + NADH + H+; Saccharolobus solfataricus [Pennacchio 2009]
- (R)-2-butanol + NAD+ <=> butanone + NADH + H+; Equus caballus [Adolph 1991]
- (R)-2-butanol + NAD+ => 2-butanone + NADH + H+ (50% of the activity with 2-propanol); Leifsonia sp., Leifsonia sp. S749 [Inoue 2005]
- (R)-2-heptanol + NAD+ <=> 2-heptanone + NADH + H+ (2469% of the activity with 2-propanol); Leifsonia sp., Leifsonia sp. S749 [Inoue 2005]
- (R)-2-hexanol + NAD+ <=> 2-hexanone + NADH + H+ (1906% of the activity with 2-propanol); Leifsonia sp., Leifsonia sp. S749 [Inoue 2005]
- (R)-2-octanol + NAD+ -> 2-octanone + NADH + H+; Equus caballus [Adolph 1991]
- (R)-2-octanol + NAD+ <=> 2-octanone + NADH + H+ (2406% of the activity with 2-propanol); Leifsonia sp., Leifsonia sp. S749 [Inoue 2005]
- (R)-2-pentanol + NAD+ -> 2-pentanone + NADH + H+; Equus caballus [Adolph 1991]
- (R)-2-pentanol + NAD+ <=> 2-pentanone + NADH + H+; Saccharolobus solfataricus [Pennacchio 2009]
- (R)-2-pentanol + NAD+ <=> 2-pentanone + NADH + H+ (75% of the activity with 2-propanol); Leifsonia sp. [Inoue 2005]
- (R)-2-phenylpropanol + NAD+ -> (R)-2-phenylpropanal + NADH + H+ (63% of the activity with 2-phenylethanol); Brevibacterium sp., Brevibacterium sp. KU 1309 [Hirano 2005]
- (R)-3-methylcyclohexanone + NADH + H+ -> ? + NAD+ (2% activity compared to cyclohexanone); Thermus sp. [Hoellrigl 2008]
- (R)-4-phenyl-2-butanol + NAD+ <=> 4-phenylbutan-2-one + NADH + H+; Rhodococcus ruber [Enugala 2020]
- (R)-alpha-tetralol + NAD+ -> ? (58% of activity compared to (S)-1-indanol); Sulfolobus acidocaldarius [Pennacchio 2010a]
- (R)-alpha-tetralol + NAD+ <=> alpha-tetralone + NADH + H+; Sulfolobus acidocaldarius [Pennacchio 2010a]
- (R,S)-2-methylbutan-1-ol + NAD+ -> (R,S)-2-methyl-butan-1-one + NADH + H+; Saccharomyces cerevisiae, Saccharomyces pastorianus, Saccharomyces pastorianus Y379-50 [Pal 2009]
- (S)-(+)-1-indanol + NAD+ -> indanone + NADH + H+; Thermus thermophilus [Pennacchio 2008]
- (S)-1-indanol + NAD+ -> ?; Sulfolobus acidocaldarius [Pennacchio 2010a]
- (S)-1-indanol + NAD+ <=> 1-indanone + NADH + H+; Sulfolobus acidocaldarius [Pennacchio 2010a]
- (S)-1-indanol + NAD+ <=> 1-indanone + NADH + H+ (3900% of the activity with (S)-1-phenylethanol); Thermus thermophilus [Pennacchio 2008]
- (S)-1-phenyl-1-butanol + NAD+ <=> 1-phenylbutan-1-one + NADH + H+ (no substrate of mutant B1); Rhodococcus ruber [Enugala 2020]
- (S)-1-phenyl-1-propanol + NAD+ <=> 1-phenyl-1-propanone + NADH + H+; Rhodococcus ruber [Enugala 2020]
- (S)-1-phenyl-2-butanol + NAD+ <=> 1-phenylbutan-2-one + NADH + H+; Rhodococcus ruber [Enugala 2020]
- (S)-1-phenyl-2-propanol + NAD+ <=> phenylacetone + NADH + H+ (product: 9% activity compared to cyclohexanone); Thermus sp. [Hoellrigl 2008]
- (S)-1-phenylethanol + NAD+ <=> 1-phenylethanone + NADH + H+; Thermus thermophilus [Pennacchio 2008]
- (S)-1-phenylethanol + NAD+ <=> acetophenone + NADH + H+; Rhodococcus ruber, Rhodococcus ruber DSM 44541 [Enugala 2020]
- (S)-2-butanol + NAD+ -> 2-butanone + NADH + H+; Saccharomyces cerevisiae, Saccharomyces pastorianus, Saccharomyces pastorianus Y379-50 [Pal 2009]
- (S)-2-butanol + NAD+ <=> 2-butanone + NADH; Saccharomyces cerevisiae [Leskovac 2002]
- (S)-2-butanol + NAD+ <=> 2-butanone + NADH + H+; Saccharolobus solfataricus [Pennacchio 2009]

References:
[Adolph 1991] Adolph, H.W.; Maurer, P.; Schneider-Bernloehr, H.; Sartorius, C.; Zeppezauer, M. Substrate specificity and stereoselectivity of horse liver alcohol dehydrogenase. Kinetic evaluation of binding and activation parameters controlling the catalytic cycles of unbranched, acyclic secondary alcohols and ketones as substrates of the native and active-site-specific Co(II)-substituted enzyme (1991), Eur. J. Biochem., 201, 615-625.
[Algar 1983] Algar, E.M.; Seeley, T.L.; Holmes, R.S. Purification and molecular properties of mouse alcohol dehydrogenase isozymes (1983), Eur. J. Biochem., 137, 139-147.
[Hatanaka 1972] Hatanaka, A.; Harada, T. Purification and properties of alcohol dehydrogenase from tea seeds (1972), Agric. Biol. Chem., 36, 2033-2035.
[Lamed 1980] Lamed, R.; Zeikus, J.G. Ethanol production by thermophilic bacteria: relationship between fermentation product yields of and catabolic enzyme activities in Clostridium thermocellum and Thermoanaerobium brockii (1980), J. Bacteriol., 144, 569-578.
[Hadizadeh 2004] Hadizadeh, M.; Keyhani, E. Detection and kinetic properties of alcohol dehydrogenase in dormant corm of Crocus sativus L (2004), Acta Hortic., 650, 127-139.
[Esposito 2003a] Esposito, L.; Bruno, I.; Sica, F.; Raia, C.A.; Giordano, A.; Rossi, M.; Mazzarella, L.; Zagari, A. Crystal structure of a ternary complex of the alcohol dehydrogenase from Sulfolobus solfataricus (2003), Biochemistry, 42, 14397-14407.
[Chinnawirotpisan 2003] Chinnawirotpisan, P.; Matsushita, K.; Toyama, H.; Adachi, O.; Limtong, S.; Theeragool, G. Purification and characterization of two NAD-dependent alcohol dehydrogenases (ADHs) induced in the quinoprotein ADH-deficient mutant of Acetobacter pasteurianus SKU1108 (2003), Biosci. Biotechnol. Biochem., 67, 958-965.
[Yoon 2002] Yoon, S.Y.; Noh, H.S.; Kim, E.H.; Kong, K.H. The highly stable alcohol dehydrogenase of Thermomicrobium roseum: purification and molecular characterization (2002), Comp. Biochem. Physiol. B, 132, 415-422.
[Leskovac 2002] Leskovac, V.; Trivic, S.; Pericin, D. The three zinc-containing alcohol dehydrogenases from bakers' yeast, Saccharomyces cerevisiae (2002), FEMS Yeast Res., 2, 481-494.
[Chou 2002] Chou, C.F.; Lai, C.L.; Chang, Y.C.; Duester, G.; Yin, S.J. Kinetic mechanism of human class IV alcohol dehydrogenase functioning as retinol dehydrogenase (2002), J. Biol. Chem., 277, 25209-25216.
[Shim 2003] Shim, E.J.; Jeon, S.H.; Kong, K.H. Overexpression, purification, and biochemical characterization of the thermostable NAD-dependent alcohol dehydrogenase from Bacillus stearothermophilus (2003), J. Microbiol. Biotechnol., 13, 738-744.
[Blacklock 1993] Blacklock, T.J.; Sohar, P.; Butcher, J.W.; Lamanec, T.; Grabowski, E.J.J. An enantioselective synthesis of the topically-active carbonic anhydrase inhibitor MK-0507:5,6-dihydro-(s)-4-(ethylamino)-(s)-6-mehtyl-4H-thieno[2,3-beta]thiopyran-2-sulfonamide 7,7-dioxide hydrochloride (1993), J. Org. Chem., 58, 1672-1679.
[Inoue 2005] Inoue, K.; Makino, Y.; Itoh, N. Purification and characterization of a novel alcohol dehydrogenase from Leifsonia sp. strain S749: a promising biocatalyst for an asymmetric hydrogen transfer bioreduction (2005), Appl. Environ. Microbiol., 71, 3633-3641.
[Machielsen 2006] Machielsen, R.; Uria, A.R.; Kengen, S.W.; van der Oost, J. Production and characterization of a thermostable alcohol dehydrogenase that belongs to the aldo-keto reductase uperfamily (2006), Appl. Environ. Microbiol., 72, 233-238.
[Park 2005] Park, H.; Kidman, G.; Northrop, D.B. Effects of pressure on deuterium isotope effects of yeast alcohol dehydrogenase using alternative substrates (2005), Arch. Biochem. Biophys., 433, 335-340.
[Kazuoka 2007] Kazuoka, T.; Oikawa, T.; Muraoka, I.; Kuroda, S.; Soda, K. A cold-active and thermostable alcohol dehydrogenase of a psychrotorelant from Antarctic seawater, Flavobacterium frigidimaris KUC-1 (2007), Extremophiles, 11, 257-267.
[Hirano 2005] Hirano, J.; Miyamoto, K.; Ohta, H. Purification and characterization of the alcohol dehydrogenase with a broad substrate specificity originated from 2-phenylethanol-assimilating Brevibacterium sp. KU 1309 (2005), J. Biosci. Bioeng., 100, 318-322.
[Manriquez 2006] Manriquez, D.; El-Sharkawy, I.; Flores, F.B.; El-Yahyaoui, F.; Regad, F.; Bouzayen, M.; Latche, A.; Pech, J.C. Two highly divergent alcohol dehydrogenases of melon exhibit fruit ripening-specific expression and distinct biochemical characteristics (2006), Plant Mol. Biol., 61, 675-685.
[Tasaki 2006] Tasaki, Y.; Yoshikawa, H.; Tamura, H. Isolation and characterization of an alcohol dehydrogenase gene from the octylphenol polyethoxylate degrader Pseudomonas putida S-5 (2006), Biosci. Biotechnol. Biochem., 70, 1855-1863.
[Pennacchio 2008] Pennacchio, A.; Pucci, B.; Secundo, F.; La Cara, F.; Rossi, M.; Raia, C.A. Purification and characterization of a novel recombinant highly enantioselective short-chain NAD(H)-dependent alcohol dehydrogenase from Thermus thermophilus (2008), Appl. Environ. Microbiol., 74, 3949-3958.
[Park 2007] Park, Y.C.; San, K.Y.; Bennett, G.N. Characterization of alcohol dehydrogenase 1 and 3 from Neurospora crassa FGSC2489 (2007), Appl. Microbiol. Biotechnol., 76, 349-356.
[Yamada-Onodera 2007] Yamada-Onodera, K.; Fukui, M.; Tani, Y. Purification and characterization of alcohol dehydrogenase reducing N-benzyl-3-pyrrolidinone from Geotrichum capitatum (2007), J. Biosci. Bioeng., 103, 174-178.
[Kizaki 2008] Kizaki, N.; Yasohara, Y.; Nagashima, N.; Hasegawa, J. Characterization of novel alcohol dehydrogenase of Devosia riboflavina involved in stereoselective reduction of 3-pyrrolidinone derivatives (2008), J. Mol. Catal. B, 51, 73-80.
[Jelski 2008c] Jelski, W.; Szmitkowski, M. Alcohol dehydrogenase (ADH) and aldehyde dehydrogenase (ALDH) in the cancer diseases (2008), Clin. Chim. Acta, 395, 1-5.
[Hoellrigl 2008] Hoellrigl, V.; Hollmann, F.; Kleeb, A.C.; Buehler, K.; Schmid, A. TADH, the thermostable alcohol dehydrogenase from Thermus sp. ATN1: a versatile new biocatalyst for organic synthesis (2008), Appl. Microbiol. Biotechnol., 81, 263-273.
[Staab 2008] Staab, C.A.; Hellgren, M.; Hoeoeg, J.O. Medium- and short-chain dehydrogenase/reductase gene and protein families: Dual functions of alcohol dehydrogenase 3: implications with focus on formaldehyde dehydrogenase and S-nitrosoglutathione reductase activities (2008), Cell. Mol. Life Sci., 65, 3950-3960.
[Pal 2009] Pal, S.; Park, D.H.; Plapp, B.V. Activity of yeast alcohol dehydrogenases on benzyl alcohols and benzaldehydes: characterization of ADH1 from Saccharomyces carlsbergensis and transition state analysis (2009), Chem. Biol. Interact., 178, 16-23.
[Pennacchio 2009] Pennacchio, A.; Esposito, L.; Zagari, A.; Rossi, M.; Raia, C.A. Role of Tryptophan 95 in substrate specificity and structural stability of Sulfolobus solfataricus alcohol dehydrogenase (2009), Extremophiles, 13, 751-761.
[Jeon 2008] Jeon, Y.J.; Fong, J.C.; Riyanti, E.I.; Neilan, B.A.; Rogers, P.L.; Svenson, C.J. Heterologous expression of the alcohol dehydrogenase (adhI) gene from Geobacillus thermoglucosidasius strain M10EXG (2008), J. Biotechnol., 135, 127-133.
[Palma-Gutierrez 2008] Palma-Gutierrez, H.; Rodriguez-Zavala, J.; Jasso-Chavez, R.; Moreno-Sanchez, R.; Saavedra, E. Gene cloning and biochemical characterization of an alcohol dehydrogenase from Euglena gracilis (2008), J. Eukaryot. Microbiol., 55, 554-561.
[Kollock 2008] Kollock, R.; Frank, H.; Seidel, A.; Meinl, W.; Glatt, H. Oxidation of alcohols and reduction of aldehydes derived from methyl- and dimethylpyrenes by cDNA-expressed human alcohol dehydrogenases (2008), Toxicology, 245, 65-75.
[Pennacchio 2013a] Pennacchio, A.; Sannino, V.; Sorrentino, G.; Rossi, M.; Raia, C.A.; Esposito, L. Biochemical and structural characterization of recombinant short-chain NAD(H)-dependent dehydrogenase/reductase from Sulfolobus acidocaldarius highly enantioselective on diaryl diketone benzil (2013), Appl. Microbiol. Biotechnol., 97, 3949-3964.
[Pennacchio 2010a] Pennacchio, A.; Giordano, A.; Pucci, B.; Rossi, M.; Raia, C.A. Biochemical characterization of a recombinant short-chain NAD(H)-dependent dehydrogenase/reductase from Sulfolobus acidocaldarius (2010), Extremophiles, 14, 193-204.
[Suwannarangsee 2012] Suwannarangsee, S.; Kim, S.; Kim, O.C.; Oh, D.B.; Seo, J.W.; Kim, C.H.; Rhee, S.K.; Kang, H.A.; Chulalaksananukul, W.; Kwon, O. Characterization of alcohol dehydrogenase 3 of the thermotolerant methylotrophic yeast Hansenula polymorpha (2012), Appl. Microbiol. Biotechnol., 96, 697-709.
[Elleuche 2013] Elleuche, S.; Fodor, K.; Klippel, B.; von der Heyde, A.; Wilmanns, M.; Antranikian, G. Structural and biochemical characterisation of a NAD+-dependent alcohol dehydrogenase from Oenococcus oeni as a new model molecule for industrial biotechnology applications (2013), Appl. Microbiol. Biotechnol., 97, 8963-8975.
[Kawano 2011] Kawano, S.; Yano, M.; Hasegawa, J.; Yasohara, Y. Purification and characterization of an NADH-dependent alcohol dehydrogenase from Candida maris for the synthesis of optically active 1-(pyridyl)ethanol derivatives (2011), Biosci. Biotechnol. Biochem., 75, 1055-1060.
[Zhou 2013] Zhou, S.; Zhang, S.C.; Lai, D.Y.; Zhang, S.L.; Chen, Z.M. Biocatalytic characterization of a short-chain alcohol dehydrogenase with broad substrate specificity from thermophilic Carboxydothermus hydrogenoformans (2013), Biotechnol. Lett., 35, 359-365.
[Wang 2011] Wang, N.; Shi, H.; Yao, Q.; Zhou, Y.; Kang, L.; Chen, H.; Chen, K. Cloning, expression and characterization of alcohol dehydrogenases in the silkworm Bombyx mori (2011), Genet. Mol. Biol., 34, 240-243.
[Komatsu 2011] Komatsu, S.; Deschamps, T.; Thibaut, D.; Hiraga, S.; Kato, M.; Chiba, M.; Hashiguchi, A.; Tougou, M.; Shimamura, S.; Yasue, H. Characterization of a novel flooding stress-responsive alcohol dehydrogenase expressed in soybean roots (2011), Plant Mol. Biol., 77, 309-322.
[Timpson 2012] Timpson, L.M.; Liliensiek, A.K.; Alsafadi, D.; Cassidy, J.; Sharkeym M.A.; Liddell, S.; Allers, T.; Paradisi, F. A comparison of two novel alcohol dehydrogenase enzymes (ADH1 and ADH2) from the extreme halophile Haloferax volcanii (2012), Appl. Microbiol. Biotechnol., 97, 195-203.
[Hirakawa 2004] Hirakawa, H.; Kamiya, N.; Kawarabayashi, Y.; Nagamune, T. Properties of an alcohol dehydrogenase from the hyperthermophilic archaeon Aeropyrum pernix K1 (2004), J. Biosci. Bioeng., 97, 202-206.
[Wu 2013] Wu, X.; Zhang, C.; Orita, I.; Imanaka, T.; Fukui, T.; Xing, X.H. Thermostable alcohol dehydrogenase from Thermococcus kodakarensis KOD1 for enantioselective bioconversion of aromatic secondary alcohols (2013), Appl. Environ. Microbiol., 79, 2209-2217.
[Ying 2014] Ying, X.; Wang, Y.; Xiong, B.; Wu, T.; Xie, L.; Yu, M.; Wang, Z. Characterization of an allylic/benzyl alcohol dehydrogenase from Yokenella sp. strain WZY002, an organism potentially useful for the synthesis of alpha,beta-unsaturated alcohols from allylic aldehydes and ketones (2014), Appl. Environ. Microbiol., 80, 2399-2409.
[Nagel 2013] Nagel, Z.D.; Cun, S.; Klinman, J.P. Identification of a long-range protein network that modulates active site dynamics in extremophilic alcohol dehydrogenases (2013), J. Biol. Chem., 288, 14087-14097.
[Pennacchio 2010b] Pennacchio, A.; Giordano, A.; Esposito, L.; Langella, E.; Rossi, M.; Raia, C.A. Insight into the stereospecificity of short-chain thermus thermophilus alcohol dehydrogenase showing pro-S hydride transfer and prelog enantioselectivity (2010), Protein Pept. Lett., 17, 437-443.
[Takeda 2014] Takeda, M.; Anamizu, S.; Motomatsu, S.; Chen, X.; Thapa Chhetri, R. Identification and characterization of a mycobacterial NAD+-dependent alcohol dehydrogenase with superior reduction of diacetyl to (S)-acetoin (2014), Biosci. Biotechnol. Biochem., 78, 1879-1886.
[Hong 2015] Hong, S.H.; Ngo, H.P.; Kang, L.W.; Oh, D.K. Characterization of alcohol dehydrogenase from Kangiella koreensis and its application to production of all-trans-retinol (2015), Biotechnol. Lett., 37, 849-856.
[Spickermann 2014] Spickermann, D.; Hausmann, S.; Degering, C.; Schwaneberg, U.; Leggewie, C. Engineering of highly selective variants of Parvibaculum lavamentivorans alcohol dehydrogenase (2014), ChemBioChem, 15, 2050-2052.
[Malver 2014] Malver, O.; Sebastian, M.J.; Oppenheimer, N.J. Alteration in substrate specificity of horse liver alcohol dehydrogenase by an acyclic nicotinamide analog of NAD(+) (2014), DNA Repair, 23, 95-100.
[Tsuji 2016a] Tsuji, K.; Yoon, K.S.; Ogo, S. Biochemical characterization of a bifunctional acetaldehyde-alcohol dehydrogenase purified from a facultative anaerobic bacterium Citrobacter sp. S-77 (2016), J. Biosci. Bioeng., 121, 253-258.
[Ashraf 2017a] Ashraf, R.; Rashid, N.; Kanai, T.; Imanaka, T.; Akhtar, M. Pcal_1311, an alcohol dehydrogenase homologue from Pyrobaculum calidifontis, displays NADH-dependent high aldehyde reductase activity (2017), Extremophiles, 21, 1101-1110.
[Kwak 2014] Kwak, M.K.; Ku, M.; Kang, S.O. NAD+-linked alcohol dehydrogenase 1 regulates methylglyoxal concentration in Candida albicans (2014), FEBS Lett., 588, 1144-1153 .
[Tsuji 2016b] Tsuji, K.; Yoon, K.S.; Ogo, S. Biochemical characterization of a bifunctional acetaldehyde-alcohol dehydrogenase purified from a facultative anaerobic bacterium Citrobacter sp. S-77 (2016), J. Biosci. Bioeng., 121, 253-258 .
[Beer 2018] Beer, B.; Pick, A.; Doering, M.; Lommes, P.; Sieber, V. Substrate scope of a dehydrogenase from Sphingomonas species A1 and its potential application in the synthesis of rare sugars and sugar derivatives (2018), Microb. Biotechnol., 11, 747-758 .
[Zhu 2006] Zhu, D.; Malik, H.; Hua, L. Asymmetric ketone reduction by a hyperthermophilic alcohol dehydrogenase. The substrate specificity, enantioselectivity and tolerance of organic solvents (2006), Tetrahedron Asymmetry, 17, 3010-3014 .
[Enugala 2020] Enugala, T.; Morato, M.; Kamerlin, S.; Widersten, M. The role of substrate-coenzyme crosstalk in determining turnover rates in Rhodococcus ruber alcohol dehydrogenase (2020), ACS Catal., 10, 9115-9128 .
[Huang 2018] Huang, L.; Sayoga, G.; Hollmann, F.; Kara, S. Horse liver alcohol dehydrogenase-catalyzed oxidative lactamization of amino alcohols (2018), ACS Catal., 8, 8680-8684 .
[Haghighi 2020] Haghighi, O.; Moradi, M. In silico study of the structure and ligand interactions of alcohol dehydrogenase from cyanobacterium Synechocystis sp. PCC 6803 as a key enzyme for biofuel production (2020), Appl. Biochem. Biotechnol., 192, 1346-1367 .
[Kamenskikh 2018] Kamenskikh, K.; Vekshin, N. Reactions of NADH oxidation by tetrazolium and ubiquinone catalyzed by yeast alcohol dehydrogenase (2018), Appl. Biochem. Microbiol., 54, 316-319 .
[Dumont 2018] Dumont, S.; Bykova, N.V.; Khaou, A.; Besserour, Y.; Dorval, M.; Rivoal, J. Arabidopsis thaliana alcohol dehydrogenase is differently affected by several redox modifications (2018), PLoS ONE, 13, e0204530 .
[Shah 2018] Shah, S.; Agera, R.; Sharma, P.; Sunder, A.; Bajwa, H.; James, H.; Gaikaiwari, R.; Wangikar, P. Development of biotransformation process for asymmetric reduction with novel anti-Prelog NADH-dependent alcohol dehydrogenases (2018), Process Biochem., 70, 71-78 .
[Ashraf 2017b] Ashraf, R.; Rashid, N.; Basheer, S.; Aziz, I.; Akhtar, M. Glutathione-dependent formaldehyde dehydrogenase homolog from Bacillus subtilis strain R5 is a propanol-preferring alcohol dehydrogenase (2017), Biochemistry, 82, 13-23 .
[Van Lis 2017] Van Lis, R.; Popek, M.; Coute, Y.; Kosta, A.; Drapier, D.; Nitschke, W.; Atteia, A. Concerted up-regulation of aldehyde/alcohol dehydrogenase (ADHE) and starch in Chlamydomonas reinhardtii increases survival under dark anoxia (2017), J. Biol. Chem., 292, 2395-2410 .
[Ouyang 2021] Ouyang, Y.; Li, Q.; Kuang, X.; Wang, H.; Wu, J.; Ayepa, E.; Chen, H.; Abrha, G.; Zhang, Z.; Li, X.; Ma, M. YMR152W from Saccharomyces cerevisiae encoding a novel aldehyde reductase for detoxification of aldehydes derived from lignocellulosic biomass (2021), J. Biosci. Bioeng., 131, 39-46 .